14-O-methyloxymorphone
Mus musculus, Comparative Toxicogenomics Database, MeSH C547349

Interactions in context:
- 14-O-methyloxymorphone binds to and results in increased activity of OPRM1 protein (PMID 19800397)
- 14-O-methyloxymorphone inhibits the reaction [Enkephalin, Ala(2)-MePhe(4)-Gly(5)- binds to OPRM1 protein] (PMID 19800397)
